Reaction: tetraphosphate + H2O = 2 H(+) + triphosphate + phosphate
Mass and charge balanced.
Compounds:
- tetraphosphate (MNXM169225; metacycM:P4I), HO13P4, charge -5, SMILES [H]OP(=O)([O-])OP(=O)([O-])OP(=O)([O-])OP(=O)([O-])[O-]
- H2O (WATER; mnx:WATER), H2O, charge 0, SMILES [H]O[H]
- H(+) (MNXM1; mnx:PROTON), H, charge 1, SMILES [H+]
- triphosphate (MNXM332; chebi:18036), O10P3, charge -5, SMILES O=P([O-])([O-])OP(=O)([O-])OP(=O)([O-])[O-]
- phosphate (MNXM9; chebi:43474), HO4P, charge -2, SMILES [H]OP(=O)([O-])[O-]

The same reaction in each source database:
- SABIO-RK: H2O + Tetrapolyphosphate = Phosphate + Triphosphate

Names: acid phosphatase
EC numbers: 3.1.3.2 (acid phosphatase)
Source identifiers: SABIO-RK 9586
MetaNetX MNXR133822
